Relations of Homo sapiens HSD17B3 in Recon X, through Pathway Commons
Pathway Commons derived these pairs by rule from the database's reactions. Any PMIDs belong to those reactions, and may not test the pair.

HSD17B3 catalyses a step that follows the step catalysed by CYP17A1 [PMID 2197970, 7578007, 8075637, 8547185, 9536209, 10049998 and 13 more]; HSD3B2 [PMID 2197970, 2243100, 2770297, 8075637, 8547185, 9536209 and 3 more].
HSD17B3 catalyses a step that precedes the step catalysed by CYP3A43 [PMID 12429500, 15548719, 15579107, 17071532, 17158782]; CYP3A7 [PMID 2722762, 12429500, 15579107, 15845858, 17071532, 17158782]; SRD5A1 [PMID 1944596, 2197970, 2339109, 8075637, 8547185, 9208814 and 4 more]; SRD5A2 [PMID 1944596, 2197970, 2339109, 8075637, 8547185, 9208814 and 4 more]; UGT1A10 [PMID 9295054, 11300766, 12429500, 15117964]; UGT2B28 [PMID 9295054, 11300766, 12429500, 15117964].
HSD17B3 controls consumption of androst-4-ene-3,17-dione [PMID 2197970, 8075637, 8547185, 9536209, 12429500, 17071532 and 2 more].
HSD17B3 controls production of testosterone [PMID 2197970, 8075637, 8547185, 9536209, 12429500, 17071532 and 2 more].